flavonol acylglucoside biosynthesis I - kaempferol derivatives

Source: MetaCyc pathway diagram

Processes:
1. kaempferol + UDP-α-D-glucose => UDP + H+ + kaempferol-3-glucoside
   catalysed by: flavonol 3-O-glucosyltransferase (inhibited by Zn2+, 5,5'-dithio-bis-2-nitrobenzoate, 1-fluoro-2,4-dinitrobenzene, Fe2+, tetranitromethane, N-bromosuccinimide, diethylpyrocarbonate, Cu2+, UDP, diacetyl, 2,4-dinitrobenzenesulfonyl chloride); AT4g01070; flavonol 3-O-glucosyltransferase; flavonol 3-O-glucosyltransferase (inhibited by UDP)
2. 4-coumaroyl-CoA + kaempferol-3-glucoside + H+ => coenzyme A + kaempferol 3-O-(6"-O-p-coumaroyl)-glucoside
   catalysed by: flavonol 3-O-glucoside 6"-O-acyltransferase
3. kaempferol 3-O-(6"-O-p-coumaroyl)-glucoside + 4-coumaroyl-CoA => coenzyme A + kaempferol 3-O-(4",6"-O-di-p-coumaroyl)-glucoside
   catalysed by: flavonol 3-O-glucoside 4"-O-coumaroyltransferase
4. kaempferol-3-glucoside + H+ + feruloyl-CoA => coenzyme A + kaempferol 3-O-(6"-O-feruloyl)-glucoside
   catalysed by: flavonol 3-O-glucoside 6"-O-acyltransferase
5. 4-coumaroyl-CoA + kaempferol 3-O-(6"-O-feruloyl)-glucoside => kaempferol 3-O-(3"-O-p-coumaroyl, 6"-O-feruloyl)-glucoside + coenzyme A
   catalysed by: flavonol 3-O-glucoside 3"-O-coumaroyltransferase
6. kaempferol 3-O-(6"-O-p-coumaroyl)-glucoside + 4-coumaroyl-CoA => kaempferol 3-O-(3",6"-O-di-p-coumaroyl)-glucoside + coenzyme A
   catalysed by: flavonol 3-O-glucoside 3"-O-coumaroyltransferase
7. kaempferol-3-glucoside + 4-coumaroyl-CoA + H+ => coenzyme A + kaempferol 3-O-(4"-O-p-coumaroyl)-glucoside
   catalysed by: flavonol 3-O-glucoside 4"-O-coumaroyltransferase
8. 4-coumaroyl-CoA + kaempferol-3-glucoside + H+ => coenzyme A + kaempferol 3-O-(3"-O-p-coumaroyl)-glucoside
   catalysed by: flavonol 3-O-glucoside 3"-O-coumaroyltransferase

Identifier: PWY-7168
